Curated chemical-gene interactions, Comparative Toxicogenomics Database
Organism: Mus musculus

Interactions in context:
- the compound inhibits the reaction [Cocaine results in increased expression of CCL2 protein] (PMID 20354174)
- the compound inhibits the reaction [Cocaine results in increased phosphorylation of and results in increased activity of MAPK1 protein] (PMID 20354174)
- the compound inhibits the reaction [Cocaine results in increased phosphorylation of and results in increased activity of MAPK3 protein] (PMID 20354174)
- the compound inhibits the reaction [Cocaine results in increased phosphorylation of and results in increased activity of MAPK8 protein] (PMID 20354174)
- the compound inhibits the reaction [Cocaine results in increased phosphorylation of and results in increased activity of RELA protein] (PMID 20354174)

Compound: N-(2-(3,4-Dichlorphenyl)ethyl)-N,N',N'-trimethyl-1,2-ethandiamin (MeSH C097963)
